HBB (hemoglobin, beta)
Signalling relations curated in SPIKE. Organism: Homo sapiens.

- Interacts with: GABARAPL2 (Y2H) [PMID 17145710]; HBZ (IP) [PMID 16189514]; HBA1 (IP) [PMID 16169070]; HBA2 (IP) [PMID 16189514]